Pathway figure: This figure summarizes the central s-resistin downregulation effects on hypothalamic and peripheral insulin and leptin sensitivity
Paper: Central s-resistin deficiency ameliorates hypothalamic inflammation and increases whole body insulin sensitivity. María Rodríguez, et al. Sci Rep. 2018;8:3921. PMC5834531, F6
Possible Homo sapiens genes, matched automatically to the figure's text: JAK2, IRS1, STAT3, POMC, NPY

Caption: This figure summarizes the central s-resistin downregulation effects on hypothalamic and peripheral insulin and leptin sensitivity. Knocked down central s-resistin by ICV injection of lentiviral RNAi, improves hypothalamic insulin pathway increasing IRβ and IRS-1 activity by the up-regulation in tyrosine phosphorylation. In agreement with that, the inhibitory Ser307-phosphorylation of IRS-1 decreased in treated rats together with the JNK activity, major responsible of IRS-1 Ser-phosphorylation. The improvement of central insulin signalling is also supported by the fall of PTP-1B expression and protein activation, possibly due to the improvement of the inflammatory state (see below). Besides, the hypothalamus raises its leptin sensibility by increasing STAT-3 activation that promotes POMC expression and prevent the NPY one. The downregulation of TNFα, IL-6, iNOS, JNK and the transcription factor NK-κB combined with the upregulation of IL-10 support a decrease on the inflammatory status in the hypothalamus of treated rats. All these improvements in the central inflammatory state contribute equally to ameliorate the hypothalamic insulin and leptin signalling. Also, the reduction of central s-resistin decreased adipokines secretion and enhanced peripheral insulin sensitivity. Take together all these results indicate that s-resistin could be a key player implicated in the development of central insulin resistance and inflammatory disease.
